Curated chemical-gene interactions, Comparative Toxicogenomics Database
Organism: organism not stated

Interactions in context:
- ABCB1 protein results in increased export of the compound (PMID 24799337)
- Cyclosporine inhibits the reaction [ABCB1 protein results in increased export of the compound] (PMID 24799337)
- CYP2C19 protein results in increased metabolism of the compound (PMID 24799337)
- CYP3A4 protein results in increased metabolism of the compound (PMID 24799337)

Compound: retrorsine (MeSH C003300)
